Increase, DNA strand breaks leads to Inadequate DNA repair
Key event relationship 1911, AOP-Wiki
Upstream event: Increase, DNA strand breaks
Downstream event: Inadequate DNA repair

Taxa (evidence): human (high), mouse (high), rat (high)
Life stages: All life stages (high)
Sex: Unspecific (high)

Part of:
- Deposition of energy leading to lung cancer (AOP 272)
- Oxidative DNA damage leading to chromosomal aberrations and mutations (AOP 296)
- Deposition of energy leading to occurrence of cataracts (AOP 478)
- Bulky DNA adducts leading to chromosomal aberrations and mutations (AOP 644)

Description:
The maintenance of DNA integrity is essential for genomic stability; for this reason cells have multiple response mechanisms that enable the repair of damaged DNA. Thus when DNA double strand breaks (DSBs) occur, the most detrimental type of lesion, the cell will initiate repair machinery. These mechanisms are not foolproof, and emerging evidence suggests that closely spaced lesions can compromise the repair machinery. The two most common DSB repair mechanisms are non-homologous end joining (NHEJ) and homologous recombination (HR). The latter predominates in stem cells as they are frequently in the replicative phase of the cell cycle (Choi et al., 2020). NHEJ is initiated in G1 and early S phases of the cell cycle (Lieber et al., 2003) and is preferentially used to repair DSB damage (Godwint et al., 1994), as it is rapid and more efficient than HR (Lliakis, 1991; Jeggo, 1998; Mao et al., 2008). In higher-order eukaryotes such as humans, NHEJ is the favoured DNA repair mechanism because of the large non-coding regions within the genome. However, when other repair mechanisms (e.g., NHEJ, HR) are compromised, single strand annealing, which is a low fidelity mechanism may be involved (Chang et al., 2017). NHEJ can occur through one of two subtypes: canonical NHEJ (C‐NHEJ) or alternative non-homologous end joining (alt-NHEJ). C-NHEJ, as the name suggests, simply ligates the broken ends back together. In contrast, alt‐NHEJ occurs when one strand of the DNA on either side of the break is resected to repair the lesion (Bétermier et al., 2014). All repair mechanisms are error‐prone, meaning that insertions and deletions are sometimes formed due to the DSBs being repaired imperfectly (Thurtle-Schmidt and Lo, 2018). However, alt-NHEJ is considered more error-prone than C-NHEJ, as studies have shown that it more often leads to chromosomal aberrations (Zhu et al., 2002; Guirouilh-Barbat et al., 2007; Simsek & Jasin, 2010). HR is operative during late S and G2 phases where the sister chromatid can be used as template for error-free repair (Van Gent et al 2001). Because of the reliance on the undamaged sister chromatid to repair the DSB, HR is less error-prone than NEHJ. Nevertheless, defects in HR are known to contribute to genomic instability and the formation of chromosomal aberrations (Deans et al 2000)
There is extensive evidence that DNA repair capacity can be overwhelmed or saturated in the presence of high numbers of strand breaks. For example, with multiple single strand breaks (SSBs) in close proximity that can lead to DSBs (Caldecott, 2024). This is demonstrated by decades of studies showing dose-related increases in chromosomal exchanges, chromosomal breaks and micronuclei following exposure to double-strand break inducers. Additionally, the loss of heterozygosity (LOH) is an example of how during the repair of incorrect DNA that uses HR, there may be a loss of an allele during repair (Smukowski et al., 2023). Inadequate repair not only refers to overwhelming of DNA repair machinery, but also the use of repair mechanisms that are error-prone (i.e., misrepair is considered inadequate repair).

Evidence collection:
The strategy for collating the evidence to support the relationship is described in Kozbenko et al 2022. Briefly, a scoping review methodology was used to prioritize studies based on a population, exposure, outcome, endpoint statement.

Biological plausibility:
The biological rationale linking increased DNA DSB formation with inadequate DSB repair is supported strongly by literature. This is evident from the number of review articles that have been published on the subject. Of particular relevance is a recent review that focuses particularly on DSBs induced by ionizing radiation and extensively details the processes involved in repairing DSBs, including discussions of entire pathways and individual proteins involved in DNA repair (Thompson, 2012). Multiple other shorter reviews are also available on the subject, which cover such topics as: the mechanisms of DSB formation and repair, how to quantify these two events, and the biological consequences of unrepaired or misrepaired DNA damage (Lett, 1996; van Gent et al., 2001; Khanna & Jackson, 2001; Vignard et al., 2013; Moore et al., 2014; Rothkamm et al., 2015; Chang et al., 2017; Löbrich and Jeggo, 2017; Sage and Shikazono, 2017). A brief overview of the biological plausibility of this KER is given below; for more detail, please consult the above-cited reviews.
When confronted with DSBs, there are two common repair pathways employed by the cell: homologous recombination (HR) and non-homologous end-joining (NHEJ). In HR, a homologous sequence on a sister chromatid is used as a template, ensuring that no sequence information is lost over the course of repair (e.g., Ferguson & Alt, 2001; van Gent et al., 2001; Jeggo & Markus, 2015; Schipler & Iliakis, 2013). Due to being inherently error-prone, NHEJ is commonly used in repairing DSBs in multicellular eukaryotic organisms, especially in humans (Feldmann et al., 2000). Due to being inherently error-prone, this repair process is used to generate genetic variation within antigen receptor axons through VDJ recombination, a process that leads to the careful breakage and repair of DNA (Murakami & Keeney, 2008; Malu et al., 2012). Genetic variation is also often generated during the repair of highly toxic DSB lesions. Repair to these DSB sites normally triggers cell cycle delay. NHEJ is most active in the following order of the cell cycle: G1 > S > G2/M (Mao et al., 2008). Since most somatic mammalian cells are in the G1 pre-replicative phase, DSBs also usually appear in this phase and thus are often repaired using the error-prone NHEJ (Jeggo et al., 1995). Cells in other phases of the cell cycle (S or G2) use HR (Ceccaldi et al., 2016). In addition,) and damaged cells in G0 also appear to use NHEJ repair (Frock et al., 2021).
The two broken ends of DNA DSBs are bridged by overlapping single-strand microhomology termini (Anderson, 1993; Getts & Stamato, 1994; Rathmell & Chu, 1994; Jeggo et al., 1995; Miller et al., 1995; Kirchgessner et al., 1995). The microhomology termini are ligated only when complementary base pairs are overlapped and, depending on where this match is found on the termini, it can lead to deletions and other rearrangements. With increasing DSBs, the probability of insufficient or incorrect repair of these breaks increases proportionately. It has been suggested that clustered DNA damage is less easily repairable than any other form of DNA damage (United Nations, 2000; Stenerlöw et al., 2000). With multiple lesions in close proximity within a damaged cluster, the probability of misrepair is high. This leads to an increased number of misrepaired termini (Goodhead et al., 1994; Goodhead, 1980; Tsao, 2007; Blakely, 2012), as the presence of multiple damage sites interferes with the ability of the repair enzymes to recognize and bind to the DNA accurately (Harrison et al., 1999; Tsao, 2007).

Empirical evidence:
Empirical data obtained for this KER strongly supports the idea that an increase in DNA DSBs will increase the frequency of inadequate DSB repair. The evidence presented below is summarized in table 4, here (click link). Much of the evidence comes from work with radiation stressors, which directly cause DNA DSBs in the genome (Pinto & Prise, 2005; Dong et al., 2017) in a dose-dependent fashion (Aufderheide, 1987; Frankenburg-Schwager et al., 1994; Rydberg et al., 1994; Durante et al., 1998; Dikomey & Brammer, 2000; Kuhne et al., 2000; Löbrich et al., 2000; Baumstark-Khan et al., 2003; Rothkamm & Lo, 2003; Kuhne et al., 2005; Asaithamby & Chen, 2009; Bracalente et al., 2013). This is a very data-rich area and it is not possible to summarize all of the evidence. However, some examples of key studies are provided below. We also direct the reader to the key event relationships 1939 (DNA strand breaks leading to chromosomal aberrations) and 1931 (DNA strand breaks leading to mutations).
The formation of DSBs by ionizing radiation, the repair process, the various methods used to analyze this repair process, and the biological consequences of unrepaired or misrepaired DNA damage are reviewed in Sage & Shikazono (2017).
Dose and Incidence Concordance
There is evidence in the literature suggesting a dose/incidence concordance between the occurrence of DSBs and the incidence of inadequate DNA repair upon exposure to radiation. Inadequate DNA repair appears to occur at the same radiation dose as DSBs. Visually, immunofluorescence has demonstrated a colocalization of DNA repair proteins with DSB foci in response to a radiation stressor (Paull et al., 2000; Asaithamby & Chen, 2009; Dong et al., 2017). In studies examining cellular responses to increasing doses of radiation, which is known to evoke a dose-dependent increase in DNA DSBs (Aufderheide, 1987; Durante et al., 1998; Dikomey & Brammer, 2000; Kuhne et al., 2000; Löbrich et al., 2000; Rothkamm & Löbrich, 2003; Kuhne et al., 2005; Asaithamby & Chen, 2009; Bracalente et al., 2013; Bernard et al., 2021), there were resulting dose-dependent increases in non-repaired DSBs (Aufderheide, 1987; Rydberg et al., 1994; Dikomey & Brammer, 2000; Baumstark-Khan et al., 2003), DSB misrepair rates (Mcmahon et al., 2016), and misrejoined DSBs (Durante et al., 1998; Kuhne et al., 2000; Kuhne et al., 2005; Rydberg et al., 2005), as well as a dose-dependent decrease in the total DSB rejoining (Löbrich et al., 2000). Furthermore, only 50% of the rejoined DSBs were found to be correctly repaired (Kuhne et al., 2000; Löbrich et al., 2000); 24 hours after being irradiated with an 80 Gy dose of alpha particles, this frequency of misrejoining increased to and remained constant at 80% (Kuhne et al., 2000). Furthermore, delivering radiation doses in fractionated increments also showed a dose-dependent change in the percentage of misrejoinings, such that larger fractionated doses (for example, 2 x 40 Gy) had a higher rate of DSB misrejoining than smaller fractionated doses (for example, 4 x 10 Gy) (Kuhne et al., 2000).
Temporal Concordance
There is evidence suggesting a time concordance between DSBs and DNA repair. DSBs and DNA repair have both been observed within minutes to hours of radiation exposure (Paull et al., 2000; Rothkamm & Löbrich, 2003; Pinto & Prise, 2005; Asaithamby & Chen, 2009; Barnard et al., 2021; Barnard et al., 2018). Single strand breaks (SSBs) and DNA. repair has also been observed minutes to hours post-irradiation (Sidjanin et al., 1993).
Essentiality
There is evidence from inhibition studies and knock-out/knock down studies suggesting that there is a strong relationship between DSBs and DNA repair. When an inhibitor of a DNA repair protein was added to cells prior to exposure to a radiation stressor, DNA repair foci were not formed post-irradiation (Paull et al., 2000), and there were significant increases in DSBs at 6 hours and 12 hours after the radiation treatment (Dong et al., 2017). Similarly, there have been several knock-out/knock-down studies in which cells lacking a DNA repair protein have been exposed to a radiation stressor. As a result, DSBs were found to persist in these cells longer than in the wild-type cells (Coquerelle et al., 1987; Rothkamm and Löbrich, 2003; Bracalente et al., 2013; Mcmahon et al., 2016; Dong et al., 2017), and there was an increase in incorrectly rejoined DSBs (Löbrich et al., 2000). In one striking example, a human cell line lacking DNA ligase IV had DSBs that were still present approximately 240 - 340 hours post-irradiation (Mcmahon et al., 2016). Interestingly, there were also increased levels of DSBs in these cells prior to being exposed to a radiation stressor (Paull et al., 2000) . Similarly, a study examining DSB repair kinetics after irradiation found that DSBs persisted for a longer time period in two repair-deficient mouse strains relative to a repair-proficient mouse strain; this pattern was found in lymphocytes, as well as tissues from the brains, lungs, hearts and intestines of these mice (Rube et al., 2008). The roles of various DNA repair proteins in the context of DSBs are highlighted in reviews by Chang et al. (2001) and Van Gent et al. (2001) with discussions focusing on the consequences of losing some of these proteins in cells, mice and humans (Van Gent et al., 2001)

Uncertainties and inconsistencies:
Uncertainties and inconsistencies in this KER are as follows:
- There is controversy surrounding how error-prone NHEJ truly is. Recent studies suggest that the process may be quite accurate (reviewed in (Bétermier et al. 2014)). The accuracy of NHEJ may actually be dependent on the structure of the termini. Thus, the termini processing rather than the NHEJ mechanism itself is argued to be the error-prone process (Bétermier et al. 2014).
- There may be different cellular responses associated with low-dose radiation exposure and high-dose radiation exposure; these differences may also be dependent on a DSB threshold being exceeded prior to initiation repair. It has been suggested that DNA repair may not be activated at low doses of radiation exposure in order to prevent the risk of mutations from error-prone repair mechanisms (Marples 2004).
- DSB repair fidelity varies in terms of confounding factors and the genetic characteristics of individuals (Scott 2006). For example, individuals who smoke have a 50% reduction in the mean level of DSB repair capacity relative to the non-smokers; this is due to an increased methylation index in smokers. A higher methylation index indicates more inactivation of gene expression. It is thus possible that expression of DNA repair proteins in smokers is decreased due to increased methylation of the genes encoding for repair proteins. In terms of individual genetics, single nucleotide polymorphisms (SNPs) within the MRE11A, CHEK2, XRCC3, DNA-PKcs, and NBN repair genes have been highly associated with the methylation index (Leng et al. 2008). SNPs can critically affect the function of these core proteins, varying the fidelity of DNA repair from person to person.
- Cells containing DNA damaged may be eliminated by apoptotic pathways, therefore not undergo repair, alternatively evidence has also shown that damaged cells can propagate due to lack of detection by repair machinery (Valentin 2005).
- The focus of this KER was on DSBs because there is lack of data to support that SSBs lead to inadequate repair. Multiple SSBs can lead to DSBs. Thus, DSBs are the focus as they can drive the cell towards genomic instability, apoptosis or tumorigenesis. Further quantitative evidence to define the extent of SSBs leading to DSBs and the relationship with repair is necessary.
- Ercc2+/- mice have a mutation in a gene involved in the nucleotide excision repair (NER) pathway, leading to DNA repair deficiency. However, when compared to wild type mice Ercc2+/- mice had fewer DNA strand breaks. This was true of both central and peripheral lens cells, as well as 4 and 24 h after irradiation (60Co γ-rays, 0.3, 0.063 Gy/min) (Barnard et al., 2021).
- DNA damage repair times can vary depending on the stressors that instigate the DNA damage. For example, it has been found that some types of radiation i.e., high linear energy transfer (LET) increases the amount of time required to repair DNA breaks (Aufderheide, 1987; Frankenburg-Schwager et al., 1994; Rydberg et al., 1994; Baumstark-Khan et al., 2003; Tsao, 2007; Blakely, 2012), however Stenerlöw et al. (2000) found that repair half-times were independent of LET.

Known modulating factors:
Modulating Factor | Details | Effects on the KER | References
Linear energy transfer (LET) | Increased LET | As the LET of the stressor increases, the amount of misrepaired and unrejoined DSBs also increases. One possible explanation for this is that DSB free ends are closer together at higher LETs, making it easier for misrepair to occur. Furthermore, higher LET stressors produce more complex, clustered breaks which also increasing repair difficulty. At very high LET values (over 10 000 keV/um), no significant DNA repair is detected. | Aufderheide, 1987; Rydberg et al., 1994; Durante et al., 1998; Kuhne et al., 2000; Stenerlöw et al., 2000; Baumstark-Khan et al., 2003; Tsao, 2007; Mukherjee et al., 2008; Blakely, 2012; Hamada, 2017
Oxygen | Decreased oxygen levels | Cells in an anoxic environment will rejoin DNA breaks more quickly than those in an oxic environment because oxygen can attach to the broken ends of DNA, fixing the damage and making it unrepairable. | Frankenburg-Schwager et al., 1994

Quantitative understanding:
Quantitative understanding of this linkage suggests that DSB repair can be predicted from the presence of DSBs. The following tables provide representative examples of the relationship, unless otherwise indicated, all data is significantly significant. In terms of DNA repair in response to radiation-induced DSBs, one study suggests that complete DNA DSB repair occurs starting at a threshold dose of 5 mGy (0.005 Gy), as measured by the presence of γ-H2AX (Lobrich et al., 2005) and presence of 53BPI foci (Asaithamby & Chen, 2009). After a 10 Gy dose of radiation, approximately 10 - 15% of DSBs were found to be misrepaired (Mcmahon et al., 2016); at a dose of 80 Gy, the relative percentage of DSBs incorrectly repaired was estimated at 50 - 60% (Kuhne et al., 2000; Lobrich et al., 2000; Mcmahon et al., 2016). Twenty-four hours post-irradiation, this rate increased to approximately 80% for alpha particle irradiation at 80 Gy, and remained constant until the end of the assay (10 days) (Kuhne et al., 2000).
Dose Concordance
Reference | Experiment Description | Result
Rydberg et al., 1994 | In vitro. Human VA13 lung fibroblast and GM38A skin fibroblast cells were exposed to neon ions (425 MeV/u, 1 – 5 Gy/min, 80 Gy), iron ions (600 MeV/u, 1 – 5 Gy/min, 50 Gy), and X rays (425 MeV/u, 1 – 2 Gy/min, 80 Gy) to induce DNA strand breaks. Initial breaks after exposure were measured via the fraction of activity released (FAR) assay, with an increased FAR value indicating an increased number of breaks. Repair was measured using the FAR assay after a period of incubation. | Exposure to X-rays, neon, and iron ions led to a 90, 70, and 50% FAR increase relative to control respectively, indicating the highest level of breaks in samples exposed to X-rays. Four h later, 15, 20, and 73% of the DNA strand breaks had not been repaired.
Kuhne et al., 2000 | In vitro. Human lung fibroblast cells were exposed to X-rays (23 Gy/min) at doses from 0 - 320 Gy. Following this, both correct (measured via hybridization assay), and total (measured via FAR assay) breaks remaining were measured. Therefore, allowing for calculation of the amount of misrepaired breaks. | Cells exposed to 0 - 320 Gy X-rays displayed an approximately linear increase in DSBs. This led to a gradual increase in the % DSBs misrejoined, which began to plateau after 80 Gy at a misrejoining frequency of 50%.
Baumstark-Khan et al., 2003 | In vitro. Bovine LECs were exposed to X-rays (5 Gy/min, 0 to 50 Gy), 16O (3.4, 8.7 MeV/u, 230.5 to 642.9 Gy), 40Ar (2.7, 6.2, 10.5, 19.3 MeV/u, 0 to 190 Gy), 132Xe (5.4, 10.1, 16.5 MeV/u, 0 to 80 Gy), 208Pb (3.0, 6.8, 15.4 MeV/u, 0 to 50 Gy), 238U (1.5, 1.9, 2.6, 4.0 MeV/u, 0 to 150 Gy). This led to the induction of both SSBs and DSBs, whose repair was measured using a method similar to the hydroxyapatite chromatography of alkaline unwound DNA. | Irradiation below 10 000 keV/μm led to almost 100% rejoining of SSBs and DSBs. At LETs above 10 000 keV/μm the rejoining capacity varied depending on the original level of damage. After irradiation with 238U (LET ~ 20 000 keV/μm) rejoining capacity as t -> ∞ ranged from 50 to 100%. After irradiation with 208Pb (LET ~ 18 000 keV/μm) rejoining capacity as t -> ∞ ranged from 15 to 28%. 48Ti was an exception, with an LET of 1440 keV/μm that resulted in a rejoining capacity of only 65% rather than almost 100% as t -> ∞.
Aufderheide, 1987 | In vitro. Bovine lens epithelial cells (LECs) were exposed to 238U (5, 10, 20 x 106 P/cm2), 132Xe (3, 5, 7, 12, 20 x 106 P/cm2), 84Kr (9, 21 x 106 P/cm2), 40Ar (24 x 106 P/cm2), 16O (80 x 106 P/cm2), and X-rays (20, 40, 200 Gy). The radiation exposure induced DNA breaks were measured using the DNA unwinding method described by Rydberg (1975). The DNA then underwent a period of repair incubation lasting between 5 to 40 h, after which any remaining DNA damage was measured using the same method as before. | Bovine LECs exposed to 21 x 106 P/cm2 84Kr displayed a 1.3x increase in DNA breaks and a 5% decrease in the level of breaks repaired compared to cells exposed to 9 x 106 P/cm2.
Stenerlöw et al., 2000 | In vitro. Human skin fibroblast cells were exposed to 100 Gy of photons (60Co, < 0.5 keV/um), nitrogen ions (80, 125, 175, 225 keV/um), and helium ions (40 keV/um), resulting in the formation of DSBs. Their number was calculated by fragment analysis, based upon the fraction of DNA less than 5.7 Mbp, under the assumption that the breaks were evenly distributed. DNA repair was also measured via fragment analysis. | Exposure to increasing LET of radiation at 100 Gy led to increasing DSBs, in general, with about 600 DSBs/Gbp after γ-ray irradiation and about 700 DSBs/Gbp after 225 keV/um nitrogen ion irradiation. A dose of 100 Gy also led to decreased repair at increased LET. About 20-22 h after γ-ray irradiation, 4% of DSBs were unrepaired, while 20-22 h after 225 keV/um nitrogen ion irradiation, 12% of DSBs were unrepaired.
Coquerelle et al., 1987 | In vitro. Human skin fibroblast cells were exposed to 60Co (1.5, 0.35 Gy/min) and alpha particles (120 keV/µm). Alkaline elution assay was used to detect DNA strand breaks. Repair of breaks were determined over time. The % rejoined DNA was calculated from the mean values of the entire elution profile. | Exposure to 25 Gy gamma rays or alpha particles resulted in ~20% strand breaks. 80% of these breaks were repaired 30 mins after the exposure.
Incidence Concordance
No studies were found.
Time Concordance
Reference | Experiment Description | Result
Durante et al., 1998 | In vitro. Human, male, lymphocyte cells were exposed to either iron ions (140 keV/μm, 2 Gy), or carbon ions (42 keV/μm, 5 Gy) to induce DNA strand breaks. Misrepair was measured by producing chromosome spreads and evaluating them using a microscope and the PAINT classification code. | Exposure to 2 Gy iron particles resulted in about 0.45 breaks/cell, of which 50% were repaired 10 h later. However, there were 0.1 translocations/cell, 0.08 incomplete exchanges/cell, 0.075 complex exchanges/cell, and 0.07 dicentrics/cell. Exposure to 5 Gy carbon ions resulted in 1.15 breaks/cell, of which 25% were repaired 10 h later. However, there were 0.35 translocations/cell, 0.28 incomplete exchanges/cell, 0.43 complex exchanges/cell, and 0.29 dicentrics/cell.
Rydberg et al., 1994 | In vitro. Human VA13 lung fibroblast and GM38A skin fibroblast cells were exposed to neon ions (425 MeV/u, 1 – 5 Gy/min, 80 Gy), iron ions (250, 400, 600 MeV/u, 1 – 5 Gy/min, 50 Gy), and X rays (425 MeV/u, 1 – 2 Gy/min, 80 Gy) to induce DNA breaks. Their repair was measured using pulsed-field gel electrophoresis and determining the amount of DNA released from the gel plug (fraction of activity released – FAR). | In GM38A cells, exposure to 80 Gy of all three radiation types led to DNA breaks. Repair was observed between 0.5 and 4 h after this. The most breaks remained after exposure to iron ions (75% of breaks remained), 25 – 42% remained after neon exposure, and only 15 – 20% remained after X ray irradiation.

Response-response relationship:
There is evidence of a response-response relationship for DNA repair of radiation-induced DSBs. The frequency of DSBs has been shown to increase linearly with radiation dose (Löbrich et al., 2000; Rothkamm & Lo, 2003; Kuhne et al., 2005; Asaithamby & Chen, 2009). For DNA repair, increasing doses of a radiation stressor were found to cause a linear-quadratic relationship between the radiation dose and the number of misrejoined DSBs per cell (Kuhne et al., 2005). Interestingly, the relationships between radiation and DNA repair were found to vary depending on the type of radiation. There was a more linear response between radiation dose and the number of misrejoined DSBs for high LET particles relative to a more curvilinear relationship for lower LET particles (Rydberg et al., 2005). Additionally, a linear relationship was defined for low dose-rate radiation and the number of non-repaired DNA DSBs, but a linear-quadratic equation was described for high dose-rate radiation (Dikomey & Brammer, 2000).

Time scale:
Data from temporal response studies suggests that DSB repair may occur within 15 - 30 minutes of a DSB-inducing radiation stressor (Paull et al., 2000; Rothkamm & Lo, 2003; Pinto & Prise, 2005; Dong et al., 2017), with foci documented as early as 3-5 minutes post-irradiation (Asaithamby & Chen, 2009). The majority of DSB repair has been reported to occur within the first 3 - 6 hours following DSB induction (Rothkamm & Lo, 2003; Pinto & Prise, 2005; Asaithamby & Chen, 2009; Dong et al., 2017), with complete or near-complete DSB repair within 24 hours of the radiation stressor (Dikomey & Brammer, 2000; Lobrich et al., 2000; Rothkamm & Lo, 2003; Asaithamby & Chen, 2009; Mcmahon et al., 2016). In one 48-hour time-course experiment for DSB repair using two different types of radiation, the following repair progression was found at 30 minutes, 1 hour, 3 hours, 24 hours and 48 hours, respectively: 40 - 55%, 55 - 70%, 85%, 97 - 98% and 98% repair for X-rays and 30%, 45 - 50%, 65 - 70%, 85 - 90% and 90 - 96% repair for alpha particles (Pinto & Prise, 2005). Twenty-four hours post-irradiation, the frequency of DSB misrejoining was found to remain constant at approximately 80% for the 10 days that the DSB repair was monitored (Kuhne et al., 2000).

Feedback loops:
Not identified.

Taxonomic applicability:
This KER is plausible in all life stages, sexes, and organisms with DNA. The majority of the evidence is from in vivo adult mice with no specification on sex, and in vitro human models that do not specify sex.

References:
Anderson, C.W. 1993, "DNA damage and the DNA-activated protein kinase.", Trends Biochem. Sci. 18(11):433–437. doi:10.1016/0968-0004(93)90144-C.
Antonelli, A.F. et al. (2015), "Induction and Repair of DNA DSB as Revealed by H2AX Phosphorylation Foci in Human Fibroblasts Exposed to Low- and High-LET Radiation: Relationship with Early and Delayed Reproductive Cell Death", Radiat. Res. 183(4):417-31, doi:10.1667/RR13855.1.
Asaithamby, A. & D.J. Chen (2009), "Cellular responses to DNA double-strand breaks after low-dose c-irradiation.", Nucleic Acids Res. 37(12):3912–3923. doi:10.1093/nar/gkp237.
Aufderheide, E. (1987), “Heavy ion effects on cellular DNA: strand break induction and repair in cultured diploid lens epithelial cells”, International journal of radiation biology and related studies in physics, chemistry and medicine, Vol. 51/5, Taylor & Francis, London, https://doi.org/10.1080/09553008714551071
Barnard, S. G. R. (2018), “Dotting the eyes: mouse strain dependency of the lens epithelium to low dose radiation-induced DNA damage”, International Journal of Radiation Biology, Vol. 94/12, https://doi.org/10.1080/09553002.2018.1532609
Barnard, S. G. R. (2021), “Radiation-induced DNA damage and repair in lens epithelial cells of both Ptch1(+/-) and Ercc2(+/-) mutated mice”, Radiation Research, Vol. 197/1, Radiation Research Society, United States, https://doi.org/10.1667/RADE-20-00264.1
Baumstark-Khan, C. et al. (2003), “Induction and repair of DNA strand breaks in bovine lens epithelial cells after high LET irradiation”, Advances in Space Research, Vol. 31/6, Elsevier Ltd, England, https://doi.org/10.1016/S0273-1177(03)00095-4
Bétermier, M., P. Bertrand & B.S. Lopez (2014), "Is Non-Homologous End-Joining Really an Inherently Error-Prone Process?", PLoS Genet. 10(1). doi:10.1371/journal.pgen.1004086.
Blakely, E. A. (2012), “Lauriston S. Taylor lecture on radiation protection and measurements: what makes particle radiation so effective?”, Health Physics, Vol. 103/5, Health Physics Society, United States, https://doi.org/10.1097/HP.0b013e31826a5b85
Bracalente, C. et al. (2013), "Induction and Persistence of Large g H2AX Foci by High Linear Energy Transfer Radiation in DNA-Dependent protein kinase e Deficient Cells.", Int. J. Radiat. Oncol. Biol. Phys. 87(4). doi:10.1016/j.ijrobp.2013.07.014.
Caldecott K. W. (2024). “Causes and consequences of DNA single-strand breaks”. Trends in biochemical sciences, 49(1), 68–78. https://doi.org/10.1016/j.tibs.2023.11.001.
Chang, H.H.Y. et al. (2017), "Non-homologous DNA end joining and alternative pathways to double ‑ strand break repair.", Nat. Publ. Gr. 18(8):495–506. doi:10.1038/nrm.2017.48.
Choi, E. H., Yoon, S., Koh, Y. E., Seo, Y. J., & Kim, K. P. (2020),. “Maintenance of genome integrity and active homologous recombination in embryonic stem cells”,. Experimental & molecular medicine, 52(8), 1220–1229. https://doi.org/10.1038/s12276-020-0481-2
Coquerelle, T. M., K. F. Weibezahn and C. Lücke-Huhle (1987), “Rejoining of double strand breaks in normal human and ataxia-telangiectasia fibroblasts after exposure to 60Co gamma-rays, 241Am alpha-particles or bleomycin”, International journal of radiation biology and related studies in physics, chemistry, and medicine, Vol. 51/2, https://doi.org/10.1080/09553008714550711
Deans, B., Griffin, C. S., Maconochie, M. & Thacker, J. (2000), Xrcc2 is required for genetic stability, embryonic neurogenesis and viability in mice. EMBO J. 19, 6675–6685.
Dikomey, E. & I. Brammer (2000), "Relationship between cellular radiosensitivity and non-repaired double-strand breaks studied for di Ú erent growth states, dose rates and plating conditions in a normal human broblast line.", Int. J. Radiat. Biol., 76(6). doi:10.1080/09553000050028922.
Dong, J. et al. (2017), "Inhibiting DNA-PKcs in a non-homologous end-joining pathway in response to DNA double-strand breaks.", Oncotarget. 8(14):22662–22673. doi: 10.18632/oncotarget.15153.
Dubrova, Y.E. et al. (2002), "Elevated Minisatellite Mutation Rate in the Post-Chernobyl Families from Ukraine.", Am. J. Hum. Genet. 71(4):801–809. doi:10.1086/342729.
Durante, M. et al. (1998), “Rejoining and misrejoining of radiation-induced chromatin breaks. IV. Charged particles”, Radiation Research, Vol. 149/5, Radiation Research Society, Oak Brook, https://doi.org/10.2307/3579784
Feldmann, E. et al. (2000), "DNA double-strand break repair in cell-free extracts from Ku80-deficient cells: implications for Ku serving as an alignment factor in non-homologous DNA end joining.", Nucleic Acids Res. 28(13):2585–2596. doi:10.1093/nar/28.13.2585.
Ferguson, D.O. & F.W. Alt (2001), "DNA double strand break repair and chromosomal translocation: Lessons from animal models.", Oncogene, 20(40):5572–5579. doi: 10.1038/sj.onc.1204767.
Frankenburg-Schwager, M. et al. (1994), “Half-life values for DNA double-strand break rejoining in yeast can vary by more than an order of magnitude depending on the irradiation conditions”, International Journal of Radiation Biology, Vol. 66/5, Informa UK Ltd, London, https://doi.org/10.1080/09553009414551591
Frock, R. L., Sadeghi, C., Meng, J., & Wang, J. L. (2021),. “DNA End Joining: G0-ing to the Core”,. Biomolecules, 11(10), 1487. https://doi.org/10.3390/biom11101487.
van Gent D.C., J.H.J. Hoeijmakers & R. Kanaar (2001), "Chromosomal stability and the DNA double-stranded break connection.", Nat. Rev. Genet. 2(3):196–206. doi:10.1038/35056049. http://www.ncbi.nlm.nih.gov/pubmed/11256071.
Getts, R.C. & T.D. Stamato (1994), "Absence of a Ku-like DNA end binding activity in the xrs double-strand DNA repair-deficient mutant.", J. Biol. Chem. 269(23):15981–15984.
Godwin, A.R. et al. (1994), "Spontaneous and restriction enzyme-induced chromosomal recombination in mammalian cells.", PNAS 91(December):12554–12558. doi: 10.1073/pnas.91.26.12554
Goodhead, D.T. (1994), "Initial events in the cellular effects of ionizing radiations: clustered damage in DNA.", Int. J. Radiat. Biol. 65(1):7–17. doi:10.1080/09553009414550021. http://www.ncbi.nlm.nih.gov/pubmed/7905912.
Goodhead, D.T. et al. (1980), "Mutation and inactivation of cultured mammalian cells exposed to beams of accelerated heavy ions. IV. Biophysical interpretation.", Int. J. Radiat. Biol. Relat. Stud. Phys. Chem. Med. 37(2):135–67. doi:10.1080/09553008014550201.
Gorbunova, V. 1997, "Non-homologous DNA end joining in plant cells is associated with deletions and filler DNA insertions.", Nucleic Acids Res. 25(22):4650–4657. doi:10.1093/nar/25.22.4650.
Guirouilh-Barbat, J. et al. (2007), "Defects in XRCC4 and KU80 differentially affect the joining of distal nonhomologous ends.", Proc Natl Acad Sci. 104(52):20902–20907. doi:10.1073/pnas.0708541104.
Grudzenski, S. et al. (2010), "Inducible response required for repair of low-dose radiation damage in human fibroblasts.", Proc. Natl. Acad. Sci. USA. 107(32): 14205-14210, doi:10.1073/pnas.1002213107.
Guirouilh-barbat, J. et al. (2014), "Is homologous recombination really an error-free process?", Front Genet. 5:175. doi:10.3389/fgene.2014.00175.
Hamada, N. (2017), “Ionizing radiation sensitivity of the ocular lens and its dose rate dependence”, International Journal of Radiation Biology, Vol. 93/10, Taylor & Francis, England, https://doi.org/10.1080/09553002.2016.1266407
Harrison, L., Z. Hatahet & S.S. Wallace (1999), "In vitro repair of synthetic ionizing radiation-induced multiply damaged DNA sites 1 1Edited by J. H. Miller.", J. Mol. Biol. 290(3):667–684. doi:10.1006/jmbi.1999.2892.
Hartlerode, A.J. & R. Scully (2009), "Mechanisms of double-strand break in somatic mammalian cells.", Biochem J. 423(2):157–168. doi:10.1042/BJ20090942.Mechanisms.
Jeggo, P.A. (1998), "DNA breakage and repair.", Adv. Genet. 38:185–218. doi:DOI: 10.1016/S0065-2660(08)60144-3. doi: DOI: 10.1016/S0065-2660(08)60144-3.
Jeggo, P.A. & L. Markus (2015), "How cancer cells hijack DNA double-strand break repair pathways to gain genomic instability.", Biochem. J., 471(1):1–11. doi:10.1042/BJ20150582.
Khanna, K.K. & S.P. Jackson (2001), "DNA double-strand breaks: signaling , repair and the cancer connection.", 27(march):247–254. doi: 10.1038/85798.
Kirchgessner, C. et al. (1995), "DNA-dependent kinase (p350) as a candidate gene for the murine SCID defect.", Science (80- ). 267(5201):1178–1183. doi:10.1126/science.7855601.
Kozbenko, T. et al. (2022), “Deploying elements of scoping review methods for adverse outcome pathway development: a space travel case example”, International Journal of Radiation Biology, 1–12. https://doi.org/10.1080/09553002.2022.2110306
Kuhne, M., K. Rothkamm & M. Löbrich (2000), "No dose-dependence of DNA double-strand break misrejoining following a -particle irradiation.", Int. J. Radiat. Biol. 76(7):891-900
Kuhne, M., G. Urban & M. Lo (2005), "DNA Double-Strand Break Misrejoining after Exposure of Primary Human Fibroblasts to CK Characteristic X Rays, 29 kVp X Rays and 60Co γ Rays", Radiat. Res., 164(5):669–676. doi:10.1667/RR3461.1.
de Lara, C.M. et al. (2001), "Dependence of the Yield of DNA Double-Strand Breaks in Chinese Hamster V79-4 Cells on the Photon Energy of Ultrasoft X Rays.", Radiation Research. 155(3):440-8. doi:10.1667/0033-7587(2001)155[0440:DOTYOD]2.0.CO;2.
Leng, S. et al. (2008), "Public Access NIH Public Access. PLoS One.", 32(7):736–740. doi:10.1371/journal.pone.0178059.
Lieber, M.R. (2008), "The mechanism of human nonhomologous DNA End joining.", J Biol Chem. 283(1):1–5. doi:10.1074/jbc.R700039200.
Lobrich, M. and P. Jeggo, (2017), A Process of Resection-Dependent Nonhomologous End Joining Involving the Goddess Artemis., Trends Biochem Sci. 42(9): 690-701. doi: 10.1016/j.tibs.2017.06.011.
Lobrich, M. et al. (2000), "Joining of Correct and Incorrect DNA Double-Strand Break Ends in Normal Human and Ataxia Telangiectasia Fibroblasts.", 68(July 1999):59–68. doi:DOI: 10.1002/(SICI)1098-2264(200001)27:1<59::AID-GCC8>3.0.CO;2-9.
Lobrich, M. et al. (2005), "In vivo formation and repair of DNA double-strand breaks after computed tomography examinations.", Proc. Natl. Acad. Sci. 102(25):8984–8989. doi:10.1073/pnas.0501895102.
Lett, J. T. (1996), “Experimental models for cellular radiation targets: LET, RBE and radioprotectors”, Advances in Space Research, Vol. 18/1, Elsevier Ltd, England, https://doi.org/10.1016/0273-1177(95)00786-E
Malu, S. et al. (2012), "Role of non-homologous end joining in V(D)J recombination.", Immunol. Res. 54(1–3):233–246. doi:10.1007/s12026-012-8329-z.
Mao, Z. et al. (2008), "DNA repair by nonhomologous end joining and homologous recombination during cell cycle in human cells.", Cell Cycle. 7(18):2902–2906. doi:10.4161/cc.7.18.6679.
Marples, B. (2004), "Is low-dose hyper-radiosensitivity a measure of G2-phase cell radiosensitivity?", Cancer Metastasis Rev. 23(3–4):197–207. doi:10.1023/B:CANC.0000031761.61361.2a.
McMahon, S.J. et al. (2016), "Mechanistic Modelling of DNA Repair and Cellular Survival Following Radiation-Induced DNA Damage.", Nat. Publ. Gr.(April):1–14. doi:10.1038/srep33290.
Miller, R.C. et al. (1995), "The Biological Effectiveness of Radon-Progeny Alpha Particles.", Radiat. Res. 142(1):61–69. doi:10.2307/3578967.
Moore, S., F.K.T. Stanley & A.A. Goodarzi (2014), "The repair of environmentally relevant DNA double strand breaks caused by high linear energy transfer irradiation – No simple task.", DNA repair (Amst), 17:64–73. doi: 10.1016/j.dnarep.2014.01.014.
Mukherjee, B. et al. (2008), “Modulation of the DNA-damage response to HZE particles by shielding”, DNA Repair, Vol. 7/10, Elsevier B.V, Amsterdam, https://doi.org/10.1016/j.dnarep.2008.06.016
Murakami, H. & S. Keeney (2008), "Regulating the formation of DNA double-strand breaks in meiosis.", Genes Dev. 22(3):286–292. doi:10.1101/gad.1642308.
Paull, T.T. et al. (2000), "A critical role for histone H2AX in recruitment of repair factors to nuclear foci after DNA damage.", Curr. Biol. 10(15):886–895. doi:10.1016/S0960-9822(00)00610-2
Pinto, M. & K. Prise (2005), "Evidence for Complexity at the Nanometer Scale of Radiation-Induced DNA DSBs as a Determinant of Rejoining Kinetics Evidence for Complexity at the Nanometer Scale of Radiation-Induced DNA DSBs as a Determinant of Rejoining Kinetics.", Radiat. Res. 164(1):73-85 doi:10.1667/RR3394.
Puchta, H. (2005), "The repair of double-strand breaks in plants: Mechanisms and consequences for genome evolution.", J. Exp. Bot. 56(409):1–14. doi:10.1093/jxb/eri025.
Thurtle-Schmidt, D.M. & T-W. Lo (2018), "Molecular biology at the cutting edge: A review on CRISPR/CAS9 gene editing for undergraduates.", Biochem. Mol. Biol. Educ. 46(2):195–205. doi:10.1002/bmb.21108.
Rathmell, W,K. & G. Chu (1994), "Involvement of the Ku autoantigen in the cellular response to DNA double-strand breaks.", Proc. Natl. Acad. Sci. 91(16):7623–7627. doi:10.1073/pnas.91.16.7623.
Rogakou, E.P. et al. (1999), "Megabase Chromatin Domains Involved in DNA Double-Strand Breaks In Vivo.", J. Cell Biol, 146(5):905-16. doi: 10.1083/jcb.146.5.905.
Rothkamm, K. et al. (2015), "Review DNA Damage Foci: Meaning and Significance.", Environ. Mol. Mutagen., 56(6):491-504, doi: 10.1002/em.21944.
Rothkamm, K. & M. Lo (2003), "Evidence for a lack of DNA double-strand break repair in human cells exposed to very low x-ray doses.", PNAS, 100(9):5057-62. doi:10.1073/pnas.0830918100.
Rube, C.E. et al. (2008), "Cancer Therapy: Preclinical DNA Double-Strand Break Repair of Blood Lymphocytes and Normal Tissues Analysed in a Preclinical Mouse Model: Implications for Radiosensitivity Testing.", Clin. Cancer Res., 14(20):6546–6556. doi:10.1158/1078-0432.CCR-07-5147.
Rydberg, B. (1975), “The rate of strand separation in alkali of DNA of irradiated mammalian cells”, Radiation Research, Vol. 178/2, United States, pp. 190-197
Rydberg, B. et al. (1994), “DNA double-strand breaks induced by high-energy neon and iron ions in human fibroblasts. I. Pulsed-filed gel electrophoresis method”, Radiation Research, Vol. 139/2, Radiation Research Society, Oak Brook, https://doi.org/10.2307/3578657
Rydberg, B. et al. (2005), "Dose-Dependent Misrejoining of Radiation-Induced DNA Double-Strand Breaks in Human Fibroblasts: Experimental and Theoretical Study for High- and Low-LET Radiation.", Radiat. Res. 163(5):526–534. doi:10.1667/RR3346.
Sage, E. & N. Shikazono (2017), "Free Radical Biology and Medicine Radiation-induced clustered DNA lesions: Repair and mutagenesis.", Free. Radic. Biol. Med. 107(December 2016):125–135. doi:10.1016/j.freeradbiomed.2016.12.008.
Schipler, A. & G. Iliakis (2013), "DNA double-strand – break complexity levels and their possible contributions to the probability for error-prone processing and repair pathway choice.", Nucleic Acids Res., 41(16):7589–7605. doi:10.1093/nar/gkt556.
Scott, B. (2006), "Stochastic Thresholds: A Novel Explanation of Nonlinear Dose-Response Relationships for Stochastic Radiobiological Effects.", Dose-Response, 3(4):547–567. doi:10.2203/dose-response.003.04.009.
Shuman, S. & M.S. Glickman (2007), "Bacterial DNA repair by non-homologous end joining.", Nat. Rev. Microbiol. 5(11):852–861. doi:10.1038/nrmicro1768.
Sidjanin, D. et al. (1993), “DNA damage and repair in rabbit lens epithelial cells following UVA radiation, Taylor & Francis, Vol. 12/9, Informa UK Ltd, Lisse, https://doi.org/10.3109/02713689309020382
Simsek, D. & M. Jasin (2010), "HHS Public Access.", 118(24):6072–6078. doi:10.1002/cncr.27633.
Stenerlöw, E. H. et al. (2000), “Rejoining of DNA fragments produced by radiations of different linear energy transfer”, International Journal of Radiation Biology, Vol. 76/4, Informa UK Ltd, London, https://doi.org/10.1080/095530000138565
Sutherland, B.M. et al. (2000), "Clustered DNA damages induced in isolated DNA and in human cells by low doses of ionizing radiation.", J. of Rad. Res. 43 Suppl(S):S149-52. doi: 10.1269/jrr.43.S149
Thompson, L.H. (2012), "Recognition, signaling, and repair of DNA double-strand breaks produced by ionizing radiation in mammalian cells : The molecular choreography.", Mutat Res., 751(2):158–246. doi: 10.1016/j.mrrev.2012.06.002.
Tsao, D. et al. (2007), “Induction and processing of oxidative clustered DNA lesions in 56Fe-ion-irradiated human monocytes”, Radiation Research, Vol.168/1, United States, https://doi.org/10.1667/RR0865.1
Valentin J. (2005), "Low-dose Extrapolation of Radiation-related Cancer Risk.", Ann. ICRP, 35(4):1-140
Vignard, J., G. Mirey & B. Salles (2013), "Ionizing-radiation induced DNA double-strand breaks: A direct and indirect lighting up.", Radiother. Oncol. 108(3):362–369. doi:10.1016/j.radonc.2013.06.013.
Wang, H. et al, (2004),. “ATR affecting cell radiosensitivity is dependent on homologous recombination repair but independent of nonhomologous end joining”,. Cancer Research, 64(19), 7139–7143. https://doi.org/10.1158/0008-5472.can-04-1289.
Ward, J. F. (1988), "DNA Damage Produced by Ionizing Radiation in Mammalian Cells: Identities, Mechanisms of Formation, and Reparability.", Prog. Nucleic Acid Res. Mol. Biol. 35(C):95–125. doi:10.1016/S0079-6603(08)60611-X.
Wilson, T.E. & M.R. Lieber (1999), "Efficient Processing of DNA Ends during Yeast Nonhomologous End Joining.", J. Biol. Chem. 274(33):23599–23609. doi:10.1074/jbc.274.33.23599.
Zhu, C. et al. (2002), "Unrepaired DNA breaks in p53-deficient cells lead to oncogenic gene amplification subsequent to translocations.", Cell. 109(7):811–21. doi:10.1016/s0092-8674(02)00770-5.